TFAP4: innate immunity interactions
Curated in InnateDB. Organism: Homo sapiens.

- TFAP4 interacts with ELAVL1 (physical association; TFAP4 rna). anti bait coimmunoprecipitation, epithelial cell, cervical cancer cell line, PMID 19322201